MNXR196972: reaction in the MetaNetX namespace

Reaction: tirandamycin F (MNXM1368545) + Acceptor (MNXM8975) = tirandamycin D (MNXM1368651) + a reduced two electron carrier (MNXM36)
Not balanced or not checked.
Compounds:
- tirandamycin F (MNXM1368545; seedM:cpd33414), C22H28NO6, charge -1, SMILES CC1=C[C@H](O)C2OC1(C)O[C@H]([C@H](C)/C=C(C)/C=C/C(=O)C1=C([O-])CNC1=O)[C@H]2C
- Acceptor (MNXM8975; keggC:C00028)
- tirandamycin D (MNXM1368651; seedM:cpd32511), C22H26NO6, charge -1, SMILES CC1=CC(=O)C2OC1(C)O[C@H]([C@H](C)/C=C(C)/C=C/C(=O)C1=C([O-])CNC1=O)[C@H]2C
- a reduced two electron carrier (MNXM36; metacycM:Donor-H2), H4*, charge 0, SMILES [H][*]([H])([H])[H]

The same reaction in each source database:
- ModelSEED rxn46379: Acceptor + tirandamycin F = Donor-H2 + tirandamycin D
